# NE (made or released through Th+Ddc+Dbh+Slc18a1+Slc18a2)
Organism: Mus musculus

Receptors in cell-cell communication lists:
Adra1a (Alpha-1A adrenergic receptor): listed by NeuronChatDB; Neurotransmitter
Adra1b (Alpha-1B adrenergic receptor): listed by NeuronChatDB; Neurotransmitter
Adra1d (Alpha-1D adrenergic receptor): listed by NeuronChatDB; Neurotransmitter
Adra2a (Alpha-2A adrenergic receptor): listed by NeuronChatDB; Neurotransmitter
Adra2b (Alpha-2B adrenergic receptor): listed by NeuronChatDB; Neurotransmitter
Adra2c (Alpha-2C adrenergic receptor): listed by NeuronChatDB; Neurotransmitter
Adrb1 (Beta-1 adrenergic receptor): listed by NeuronChatDB; Neurotransmitter
Adrb2 (Beta-2 adrenergic receptor): listed by NeuronChatDB; Neurotransmitter
Adrb3 (Beta-3 adrenergic receptor): listed by NeuronChatDB; Neurotransmitter
Comt (Catechol O-methyltransferase): listed by NeuronChatDB; Neurotransmitter
Slc6a2 (Sodium-dependent noradrenaline transporter): listed by NeuronChatDB; Neurotransmitter